Organism: Homo sapiens

Regulation collected from pathway and interaction resources:
MT-RNR2 (Humanin) acts on [this complex] [Cellinker; PMID 19386761]

Intercellular roles and location: cell surface, extracellular, plasma membrane, receptor

Target: CNTFR+IL27RA+IL6ST
Identifier: complex of P26992_P40189_Q6UWB1